CACNA1F: pathway-derived functional interactions
Reactome functional interaction network. Organism: Homo sapiens.

- CACNA1F is acted on by [catalysis] APP.